Curated chemical-gene interactions, Comparative Toxicogenomics Database
Organism: Rattus norvegicus

The compound binds to protein:
- Alb (PMID 2019352)

Interactions in context:
- CYP2B1 protein results in increased oxidation of the compound (PMID 2908851)

Compound: Methylenebis(chloroaniline) (MeSH D008753)
